Organism: Homo sapiens
Source: CORUM
Purification: coimmunoprecipitation
Reference: PMID 11146654

Subunits (3):
- BCAR1 (BCAR1 scaffold protein, Cas family member): Breast cancer anti-estrogen resistance protein 1
- CRK (CRK proto-oncogene, adaptor protein): Adapter molecule crk
- DOCK1 (dedicator of cytokinesis 1): Dedicator of cytokinesis protein 1

Complex: CRK-BCAR1-DOCK1 complex
Alpha(v)beta5 integrin binds to the apoptotic cell for recruitment of this complex to the membrane.
Functions: phagocytosis; integrin-mediated signaling pathway; regulation of programmed cell death
